EC 1.2.3.9: aryl-aldehyde oxidase (BRENDA)
Reaction: an aromatic aldehyde + O2 + H2O = an aromatic carboxylate + H2O2
Class: Oxidoreductases > Acting on the aldehyde or oxo group of donors > With oxygen as acceptor

Protein in Streptomyces viridosporus: studied in [Crawford 1982]
Natural substrates and products in Streptomyces viridosporus: aromatic aldehyde + O2 + H2O <=> aromatic acid + H2O2 (Streptomyces viridosporus catabolizes aromatic acids by the beta-ketoadipate and gentisate pathways) [Crawford 1982]
Substrates and products in Streptomyces viridosporus: benzaldehyde + O2 + H2O <=> benzoic acid + H2O2 [Crawford 1982]; dehydrodivanillin + O2 + H2O <=> dehydrodivanillic acid + H2O2 (semialdehyde intermediate demostrated by mass spectrometry) [Crawford 1982]; isophthalaldehyde + O2 + H2O <=> isophthalic acid + H2O2 (semialdehyde intermediate demostrated by mass spectrometry) [Crawford 1982]; m-hydroxybenzaldehyde + O2 + H2O <=> m-hydroxybenzoic acid + H2O2 [Crawford 1982]; enzyme is inactive towards phathaldehyde, an aromatic aldehyde with two adjacent aldehyde groups on the aromatic ring and also towards acetaldehyde, formaldehyde and glucose [Crawford 1982]; p-hydroxybenzaldehyde + O2 + H2O <=> p-hydroxybenzoic acid + H2O2 [Crawford 1982]; phthalaldehyde + O2 + H2O <=> phthalic acid + H2O2 [Crawford 1982]; protocatechualdehyde + O2 + H2O <=> protocatechuic acid + H2O2 [Crawford 1982]; salicylaldehyde + O2 + H2O <=> salicylic acid + H2O2 [Crawford 1982]; syringaldehyde + O2 + H2O <=> syringic acid + H2O2 [Crawford 1982]; terephthalaldehyde + O2 + H2O <=> terephthalic acid + H2O2 (semialdehyde intermediate demostrated by mass spectrometry) [Crawford 1982]; vanillin + O2 + H2O <=> vanillic acid + H2O2 [Crawford 1982]; veratraldehyde + O2 + H2O <=> veratric acid + H2O2 [Crawford 1982]
Cofactors in Streptomyces viridosporus: no effect NADP+, NAD+, NADH and NADPH [Crawford 1982]
Specific activity in Streptomyces viridosporus: 0.01 µmol/min/mg (oxidation of protocatechualdehyde) [Crawford 1982]; 0.04 µmol/min/mg (oxidation of p-hydroxybenzaldehyde) [Crawford 1982]; 0.05 µmol/min/mg (oxidation of dehydrodivanillin) [Crawford 1982]; 0.07 µmol/min/mg (oxidation of syringaldehyde) [Crawford 1982]; 0.08 µmol/min/mg (oxidation of benzaldehyde) [Crawford 1982]; 0.09 µmol/min/mg (oxidation of terephthalaldehyde) [Crawford 1982]; 0.09 µmol/min/mg (oxidation of vanillin) [Crawford 1982]; 0.09 µmol/min/mg (oxidation of veratraldehyde) [Crawford 1982]; 0.1 µmol/min/mg (oxidation of isophthalaldehyde) [Crawford 1982]; 0.11 µmol/min/mg (oxidation of salycylaldehyde) [Crawford 1982]; 0.15 µmol/min/mg (oxidation of m-hydroxybenzaldehyde) [Crawford 1982]
Source tissue in Streptomyces viridosporus: mycelium [Crawford 1982]
pH optimum in Streptomyces viridosporus: 7 [Crawford 1982]
Temperature optimum in Streptomyces viridosporus: 37 °C [Crawford 1982]
Purification in Streptomyces viridosporus: partial purification [Crawford 1982]

Protein in Nocardia sp.: studied in [Li 1998]
Natural substrates and products in Nocardia sp.: benzoic acid + H2O2 <=> benzaldehyde + H2O + O2 (benzoyl-AMP plays a role in the enzymatic reduction of benzoic acid to benzaldehyde) [Li 1998]
Cofactors in Nocardia sp.: ATP (together with NADPH necessary for the reduction of benzoic acid via a benzoyl-AMP intermediate) [Li 1998]; NADPH (together with ATP necessary for the reduction of benzoic acid via a benzoyl-AMP intermediate) [Li 1998]
Specific activity in Nocardia sp.: 6.5 µmol/min/mg (reduction of benzoic acid) [Li 1998]
pH optimum in Nocardia sp.: 7.5 (assay at) [Li 1998]
Temperature optimum in Nocardia sp.: 25 °C (assay at) [Li 1998]

Protein in Bjerkandera adusta: studied in [Lapadatescu 2000]
Substrates and products in Bjerkandera adusta: anisic acid + ? -> anisaldehyde + ? [Lapadatescu 2000]; benzoic acid + ? -> benzaldehyde + ? [Lapadatescu 2000]; p-hydroxybenzoic acid + ? -> p-hydroxybenzaldehyde + ? [Lapadatescu 2000]; veratric acid + ? -> veratraldehyde + ? [Lapadatescu 2000]
Inhibitors (-) in Bjerkandera adusta: cycloheximide (complete inhibition) [Lapadatescu 2000]
Specific activity in Bjerkandera adusta: 0.012 µmol/min/mg (intracellular activity of the reduction of veratric acid) [Lapadatescu 2000]

Protein in Streptomyces viridosporus T7A / ATCC 39115: studied in [Crawford 1982]
Substrates and products in Streptomyces viridosporus T7A / ATCC 39115: benzaldehyde + O2 + H2O <=> benzoic acid + H2O2 [Crawford 1982]; dehydrodivanillin + O2 + H2O <=> dehydrodivanillic acid + H2O2 (semialdehyde intermediate demostrated by mass spectrometry) [Crawford 1982]; m-hydroxybenzaldehyde + O2 + H2O <=> m-hydroxybenzoic acid + H2O2 [Crawford 1982]; enzyme is inactive towards phathaldehyde, an aromatic aldehyde with two adjacent aldehyde groups on the aromatic ring and also towards acetaldehyde, formaldehyde and glucose [Crawford 1982]; p-hydroxybenzaldehyde + O2 + H2O <=> p-hydroxybenzoic acid + H2O2 [Crawford 1982]

Protein in Nocardia sp. NRRL 5646: studied in [Li 1998]
Natural substrates and products in Nocardia sp. NRRL 5646: benzoic acid + H2O2 <=> benzaldehyde + H2O + O2 (benzoyl-AMP plays a role in the enzymatic reduction of benzoic acid to benzaldehyde) [Li 1998]

References:
[Crawford 1982] Crawford, D.L.; Sutherland, J.B.; Pometto, A.L.; Miller, J.M. Production of an aromatic aldehyde oxidase by Streptomyces viridosporus (1982), Arch. Microbiol., 131, 351-355.
[Li 1998] Li, T.; Rosazza, J.P.N. NMR identification of an acyl-adenylate intermediate in the aryl-aldehyde oxidoreductase catalyzed reaction (1998), J. Biol. Chem., 273, 34230-34233.
[Lapadatescu 2000] Lapadatescu, C.; Ginies, C.; Le Quere, J.L.; Bonarme, P. Novel scheme for biosynthesis of aryl metabolites from L-phenylalanine in the fungus Bjerkandera adusta (2000), Appl. Environ. Microbiol., 66, 1517-1522.